# SARS coronavirus spike protein S1
KEGG ortholog K25001
Symbol: S1

Pathways:
- Viral genome structure (map03230)
- Virion - Coronavirus (map03262)

Functional classification:
- KEGG Orthology (KO) > Brite Hierarchies > Viral protein families > Viral proteins
- Viral proteins > +ssRNA viruses > Coronavirus

References:
- Hoffmann M et al. SARS-CoV-2 Cell Entry Depends on ACE2 and TMPRSS2 and Is Blocked by a Clinically Proven Protease Inhibitor. Cell 181:271-280.e8 (2020) doi:10.1016/j.cell.2020.02.052
